BACE1: More than just a B‐secretase
BACE1: More than just a β‐secretase. Hannah A. Taylor, et al. Obes Rev. 2022 Jul;23(7):e13430. PMC9286785, F5

The role of BACE1 in the leptin pathway. BACE1 contributes to dysregulated leptin signaling directly and indirectly. Elevated BACE1 expression is associated with increased PTP1B and SOCS3, which negatively regulate JAK2/STAT3 signaling, preventing leptin‐stimulated gene regulation. When BACE1 is reduced, energy expenditure is increased likely via increases in UCP1 expression and □‐oxidation. Aβ‐mediated inflammation can cause JAK/STAT3 signaling and ER stress, which can increase PTP1B and SOCS‐3 transcription, and regulate genes important in appetite and body weight regulation and β‐oxidation. Created with BioRender.com

Candidate Homo sapiens genes, from OCR of the figure and alias matching: JAK2, STAT3, LEPR, BACE1, UCP1
Candidate Mus musculus genes, from OCR of the figure and alias matching: Socs3, Jak2, Stat3, Lepr, Bace1, Ucp1
